Target: ZNF365
Organism: Homo sapiens
Identifier: Q70YC5
Protein name: Protein ZNF365

Regulation collected from pathway and interaction resources:
- ATM (Serine-protein kinase ATM) acts on ZNF365 [SPIKE; PMID 17525332]
- AR (Androgen receptor) regulates transcription of ZNF365 [HTRIdb; PMID 20610535]
- FOXP3 (Forkhead box protein P3) regulates transcription of ZNF365 [HTRIdb; PMID 20554955]
- STAT6 (Signal transducer and activator of transcription 6) regulates transcription of ZNF365 [PAZAR; PMID 21828071]
- TP53 (Cellular tumor antigen p53) induces transcription of ZNF365 [PAZAR, SIGNOR, DoRothEA confidence D; PMID 23776040]
- Binding partners, no direction known: APP [HINT, InnateDB; PMID 21244100, 21832049]; DISC1 [HINT, SPIKE; PMID 33961781, 17043677, 17145710]; NDE1 [HPRD, Lit-BM-17, SPIKE; PMID 16682949]

Intercellular roles and location: intracellular